MNXR200035: reaction in the MetaNetX namespace

Reaction: (5Z,8Z,11Z,14Z)-eicosatetraenoate (MNXM1107770) + H(+) (MNXM1) + O2 (MNXM735438) + H2O (WATER) = 5-iPF2alpha-VI (MNXM13437)
Mass and charge balanced.
Compounds:
- (5Z,8Z,11Z,14Z)-eicosatetraenoate (MNXM1107770; chebi:32395), C20H31O2, charge -1, SMILES CCCCC/C=C\C/C=C\C/C=C\C/C=C\CCCC(=O)[O-]
- H(+) (MNXM1; mnx:PROTON), H, charge 1, SMILES [H+]
- O2 (MNXM735438; chebi:15379), O2, charge 0, SMILES O=O
- H2O (WATER; mnx:WATER), H2O, charge 0, SMILES [H]O[H]
- 5-iPF2alpha-VI (MNXM13437; chebi:140933), C20H34O5, charge 0, SMILES CCCCC/C=C\C[C@@H]1[C@H](/C=C/C(O)CCCC(=O)O)[C@@H](O)C[C@H]1O

The same reaction in each source database:
- MetaCyc RXN-23418: arachidonate + dioxygen + H2O => 5-iso prostaglandin F2alpha-VI
